Pathway: glycolysis
Organism: Yersinia pseudotuberculosis serotype I (strain IP32953)

Class: Carbohydrate degradation

Sub-pathway: D-glyceraldehyde 3-phosphate and glycerone phosphate from D-glucose
Step 2 of 4: Glucose-6-phosphate isomerase, gene pgi (YPTB3649), UniProt Q664W9, EC 5.3.1.9
  alpha-D-glucose 6-phosphate = beta-D-fructose 6-phosphate [RHEA:11816]
  Location: Cytoplasm
  Function: Catalyzes the reversible isomerization of glucose-6-phosphate to fructose-6-phosphate.
  Evidence for the pathway: by sequence model
Step 3 of 4: ATP-dependent 6-phosphofructokinase, gene pfkA (YPTB0074), UniProt Q66GA8, EC 2.7.1.11
  beta-D-fructose 6-phosphate + ATP = beta-D-fructose 1,6-bisphosphate + ADP + H(+) [RHEA:16109]
  Cofactors: Mg(2+)
  Regulation: Allosterically activated by ADP and other diphosphonucleosides, and allosterically inhibited by phosphoenolpyruvate.
  Location: Cytoplasm
  Function: Catalyzes the phosphorylation of D-fructose 6-phosphate to fructose 1,6-bisphosphate by ATP, the first committing step of glycolysis.
  Evidence for the pathway: by sequence model

Sub-pathway: D-glyceraldehyde 3-phosphate from glycerone phosphate
Step 1 of 1: Triosephosphate isomerase, gene tpiA (YPTB0081), UniProt Q66GA1, EC 5.3.1.1
  D-glyceraldehyde 3-phosphate = dihydroxyacetone phosphate [RHEA:18585]
  Location: Cytoplasm
  Function: Involved in the gluconeogenesis. Catalyzes stereospecifically the conversion of dihydroxyacetone phosphate (DHAP) to D-glyceraldehyde-3-phosphate (G3P).
  Evidence for the pathway: by sequence model

Sub-pathway: pyruvate from D-glyceraldehyde 3-phosphate
Step 2 of 5: Phosphoglycerate kinase, gene pgk (YPTB3196), UniProt Q666Q1, EC 2.7.2.3
  (2R)-3-phosphoglycerate + ATP = (2R)-3-phospho-glyceroyl phosphate + ADP [RHEA:14801]
  Location: Cytoplasm
  Evidence for the pathway: by sequence model
Step 3 of 5: 2,3-bisphosphoglycerate-dependent phosphoglycerate mutase, gene gpmA (YPTB1166), UniProt Q66D83, EC 5.4.2.11
  (2R)-2-phosphoglycerate = (2R)-3-phosphoglycerate [RHEA:15901]
  Evidence for the pathway: by sequence model
Step 3 of 5: Probable phosphoglycerate mutase GpmB, gene gpmB (YPTB0598), UniProt Q66EU3, EC 5.4.2.-
  (2R)-2-phosphoglycerate = (2R)-3-phosphoglycerate [RHEA:15901]
  Evidence for the pathway: by sequence model
Step 3 of 5: 2,3-bisphosphoglycerate-independent phosphoglycerate mutase, gene gpmI (YPTB0060), UniProt Q66GC2, EC 5.4.2.12
  (2R)-2-phosphoglycerate = (2R)-3-phosphoglycerate [RHEA:15901]
  Cofactors: Mn(2+)
  Evidence for the pathway: by sequence model
Step 4 of 5: Enolase, gene eno (YPTB0755), UniProt Q66ED8, EC 4.2.1.11
  (2R)-2-phosphoglycerate = phosphoenolpyruvate + H2O [RHEA:10164]
  Cofactors: Mg(2+)
  Location: Cytoplasm. Secreted. Cell surface
  Function: Catalyzes the reversible conversion of 2-phosphoglycerate (2-PG) into phosphoenolpyruvate (PEP). It is essential for the degradation of carbohydrates via glycolysis.
  Evidence for the pathway: by sequence model
